Reaction: alpha-D-ribose 1-phosphate (MNXM1103205) + a purine nucleobase (MNXM79744) = Purine-Ribonucleosides (MNXM730852) + phosphate (MNXM9)
Not balanced or not checked.
Compounds:
- alpha-D-ribose 1-phosphate (MNXM1103205; chebi:57720), C5H9O8P, charge -2, SMILES O=P([O-])([O-])O[C@H]1O[C@H](CO)[C@@H](O)[C@H]1O
- a purine nucleobase (MNXM79744; chebi:26386), C5H3N4*2, charge 0, SMILES [*]C1=NC2=C(N=CN2)C(=[*])N1
- Purine-Ribonucleosides (MNXM730852; seedM:cpd27998), C5H9O4*, charge 0, SMILES [*][C@@H]1O[C@H](CO)[C@@H](O)[C@H]1O
- phosphate (MNXM9; chebi:43474), HO4P, charge -2, SMILES [H]OP(=O)([O-])[O-]

The same reaction in each source database:
- ModelSEED: Phosphate + Purine-Ribonucleosides = Ribose 1-phosphate + Purine-Bases

Names: purine-nucleoside phosphorylase; PNP-RXN.c; PNPase; PUNPI; PUNPII; inosine phosphorylase; inosine-guanosine phosphorylase; nucleotide phosphatase; purine deoxynucleoside phosphorylase; purine deoxyribonucleoside phosphorylase; purine nucleoside phosphorylase; purine ribonucleoside phosphorylase; purine-nucleoside:phosphate ribosyltransferase
EC numbers: 2.4.2.1 (purine-nucleoside phosphorylase)
Source identifiers: ModelSEED rxn20597
MetaNetX MNXR175653
